Reaction: 2 H(+) (MNXM1) + adenosine 2',5'-bisphosphate (MNXM40270) + reduced beta-nicotinamide D-ribonucleotide (MNXM7593) = NADPH (MNXM738702) + H2O (WATER)
Mass and charge balanced.
Compounds:
- H(+) (MNXM1; mnx:PROTON), H, charge 1, SMILES [H+]
- adenosine 2',5'-bisphosphate (MNXM40270; chebi:194156), C10H11N5O10P2, charge -4, SMILES NC1=NC=NC2=C1N=CN2[C@@H]1O[C@H](COP(=O)([O-])[O-])[C@@H](O)[C@H]1OP(=O)([O-])[O-]
- reduced beta-nicotinamide D-ribonucleotide (MNXM7593; chebi:90832), C11H15N2O8P, charge -2, SMILES NC(=O)C1=CN([C@@H]2O[C@H](COP(=O)([O-])[O-])[C@@H](O)[C@H]2O)C=CC1
- NADPH (MNXM738702; chebi:57783), C21H26N7O17P3, charge -4, SMILES NC(=O)C1=CN([C@@H]2O[C@H](COP(=O)([O-])OP(=O)([O-])OC[C@H]3O[C@@H](N4C=NC5=C4N=CN=C5N)[C@H](OP(=O)([O-])[O-])[C@@H]3O)[C@@H](O)[C@H]2O)C=CC1
- H2O (WATER; mnx:WATER), H2O, charge 0, SMILES [H]O[H]

The same reaction in each source database:
- Rhea: NADPH + H2O = reduced beta-nicotinamide D-ribonucleotide + adenosine 2',5'-bisphosphate + 2 H(+)
- SABIO-RK: H2O + NADPH = Adenosine 2',5'-bisphosphate + Reduced nicotinamide nucleotide

Names: NAD(+) diphosphatase
EC numbers: 3.6.1.22 (NAD(+) diphosphatase)
Source identifiers: Rhea 60820, SABIO-RK 14920
MetaNetX MNXR171561
